Caption: In Anopheles female mosquitoes, melanin synthesis relies mostly on dopamine produced from the blood meal-derived phenylalanine; however, other precursors from plant sources such as tyrosine or L-DOPA are used by both female and male mosquitoes for the generation of this biopolymer. Most melanins synthesized in insects derive from L-DOPA or dopamine in a reaction initiated by phenoloxidases present in the hemolymph; however, there is one possible minor pathway from a degradation product of dopamine: 3,4-dihydroxyphenylaldehide (DOPAL). DOPAL is a highly unstable compound that reacts with primary amines, leading to protein crosslinking and inactivation. Current literature suggests that its toxicity outweighs its benefits; evidence for DOPAL melanin formation in any biological system remains to be established. Simultaneously but via an independent pathway, dopamine serves as substrate for a process known as sclerotization which promotes hardening of insect cuticles (exoskeleton) and prevents desiccation, dehydration, and invasion by foreign organisms. This process is catalyzed by cuticle-bound phenoloxidases12,17. Created in BioRender. Camacho, E. (2025) https://BioRender.com/d90z642
Paper: Dietary L-3,4-dihydroxyphenylalanine (L-DOPA) augments cuticular melanization in Anopheles mosquitos reducing their lifespan and malaria burden. Emma Camacho, et al. Nat Commun. 2025;16(NA). PMC12391390, F2
Pathway figure: Melanization pathways in insects
